Biosynthesis of Nyuzenamide D (nonenzymatic product of Nyuzenamide C), Nyuzenamides E (nonenzymatic product of Nyuzenamide C) in Streptomyces hygroscopicus subsp. hygroscopicus

Organism: Streptomyces hygroscopicus subsp. hygroscopicus (NCBI taxon 68042)
Biosynthetic class: NRPS, Type I
Locus: CP146988, positions 4328839-4408530. Evidence linking the locus to the compound: Knock-out studies [doi:10.1021/acsomega.5c03067]
Annotation: completeness unknown, quality questionable.

Compounds
Nyuzenamide D (nonenzymatic product of Nyuzenamide C): C66H81N11O20, 1347.5648 Da; SMILES O[C@H]([C@@](NC1=O)([H])C(N2[C@H](C(N[C@@H](C(N[C@H](C(N[C@@]([C@H]3O)([H])C(N[C@H](CC(N)=O)C(O[C@H](C)[C@H](NC(/C=C/C4=C([C@H](O)C(C)O)C=CC=C4)=O)C(N[C@](C5=CC=C(OC6=C(O)C=CC3=C6)C=C5)([H])C(N[C@@H](C(C)C)C(NC1)=O)=O)=O)=O)=O)=O)O)=O)CC(C)C)=O)CCC2)=O)C7=CC=CC=C7; structure evidence: Mass spectrometry [doi:10.1021/acsomega.5c03067]
Nyuzenamides E (nonenzymatic product of Nyuzenamide C): C66H81N11O20, 1347.5653 Da; SMILES O[C@H]([C@@](NC1=O)([H])C(N2[C@H](C(N[C@@H](C(N[C@H](C(N[C@@]([C@H]3O)([H])C(N[C@H](CC(N)=O)C(O[C@H](C)[C@H](NC(/C=C/C4=C([C@H](O)C(C)O)C=CC=C4)=O)C(N[C@](C5=CC=C(OC6=C(O)C=CC3=C6)C=C5)([H])C(N[C@@H](C(C)C)C(NC1)=O)=O)=O)=O)=O)=O)O)=O)CC(C)C)=O)CCC2)=O)C7=CC=CC=C7; structure evidence: Mass spectrometry [doi:10.1021/acsomega.5c03067]

References: doi:10.1021/acsomega.5c03067